Proposed role of IRS-1 in regulating SHPS-1 phosphorylation under hyperglycemic conditions
Insulin-like Growth Factor-I-stimulated Insulin Receptor Substrate-1 Negatively Regulates Src Homology 2 Domain-containing Protein-tyrosine Phosphatase Substrate-1 Function in Vascular Smooth Muscle Cells. Yashwanth Radhakrishnan, et al. J Biol Chem. 2010 May 21;285(21):15682-15695. PMC2871434, FIGURE 7

Proposed role of IRS-1 in regulating SHPS-1 phosphorylation under hyperglycemic conditions. A, in VSMCs under normal glucose conditions, in response to IGF-I, competitive binding of IRS-1 to IGF-IR impairs the access of SHPS-1 to IGF-I receptor kinase, thereby decreasing SHPS-1 phosphorylation. Further, IRS-1 sequesters SHP-2, leading to impaired assembly of the signaling complex on SHPS-1. B, in high glucose conditions, reduction in IRS-1 levels allows SHPS-1 improved access to the IGF-I receptor kinase, leading to enhanced phosphorylation of SHPS-1 and subsequent SHP-2 transfer. This facilitates formation of the SHP-2·Src·Shc·Grb-2 signaling complex, which augments phosphatidylinositol 3-kinase and MAPK pathway activation. C, overexpression of IRS-1 decreases SHPS-1 access to the IGF-IR kinase, SHPS-1 phosphorylation, and subsequent complex assembly. The IRS-1 double mutant with impaired binding to IGF-IR and SHP-2 allows increased SHPS-1 access to IGF-IR kinase, thus increasing SHPS-1 phosphorylation and SHP-2 transfer, thereby leading to increased phosphorylation of MAPK and cellular proliferation in response to IGF-I.
